Causal activity model. Organism: Danio rerio.

1. activity of gsx2 [PMID 32928905]
   is causally upstream of or within step 2 (neuron development) [PMID 32928905]
2. neuron development
   occurs in: inferior olive
3. activity of ptf1a [PMID 32928905]
   is causally upstream of or within step 4 (neuron development) [PMID 32928905]
4. neuron development
   occurs in: inferior olive

Gene products: gsx2, ptf1a

Model: inferior olive neuron development enabled by gsx2 Drer and ptf1a Dre